Reaction: Acyl-[acyl-carrier protein] + 2-Acyl-sn-glycero-3-phosphoethanolamine <-> Holo-[acyl-carrier protein] + Phosphatidylethanolamine (SABIO-RK)
Pathways: Glycerophospholipid metabolism
KEGG Reaction: R04864